The Channel-forming Histatin Antimicrobial Peptide (Histatin) Family (TC 1.C.79)
============================================================

Transporter Classification Database family. Class 1: Channels/Pores; subclass 1.C: Pore-Forming Toxins (Proteins and Peptides).

Salivary histatins (Hst) are potent in vitro antifungal histidine-rich proteins that have promise as therapeutic agents. Three inhibitors of mitochondrial metabolism: carbonyl cyanide p-chlorophenylhydrazone, dinitrophenol, and azide inhibited Hst 5 killing of Candida albicans, while not inhibiting cellular ATP production (Koshlukova et al., 1999). In contrast, Hst 5 caused a drastic reduction of C. albicans intracellular ATP content, which was a result of efflux of ATP. Carbonyl cyanide p-chlorophenylhydrazone, dinitrophenol, and azide inhibited Hst 5-induced ATP efflux, thus establishing a correlation between ATP release and cell killing. Furthermore, C. albicans cells were respiring and had polarized membranes at least 80 min after ATP release, thus implying a non-lytic exit of cellular ATP in response to Hst 5. Transmembrane ATP efflux can occur in the absence of cytolysis through a channel-like pathway. Energy depletion may protect C. albicans against antimicrobial peptides by rigidifying its membrane (Veeman et al., 2007). These peptides are also cell-penetrating, facilitating the imiport of portein cargo when fused (Adhikari et al. 2018).

The transport reactions believed to be mediated by histatin 5 are:

ATP (in) → ATP (out) and

Cargo protein (out) → Cargo protein (in)